Cnmd (MGI:MGI:1341171)
GO-CAM causal activity model. Organism: Mus musculus.

Annotated activities:
- Cnmd acts causally upstream of or within positive regulation of ossification [GO_REF:0000008]
- Cnmd acts causally upstream of or within negative regulation of angiogenesis [GO_REF:0000008]
- Cnmd acts causally upstream of or within endothelial cell morphogenesis [PMID 12714610]
- Cnmd acts causally upstream of or within negative regulation of endothelial cell proliferation [PMID 12714610]
- Cnmd acts causally upstream of or within negative regulation of vascular endothelial growth factor receptor signaling pathway [PMID 16980969]
Other statements:
- Cnmd (located in extracellular region) [GO_REF:0000008]